Complex: High-throughput cluster 259
Organism: Saccharomyces cerevisiae S288C
Source: YHTP2008, clusters from affinity purification and mass spectrometry

Subunits:
- RNH201
- RNH202

Related known complex: Rnase H2 complex